MNXR198341: reaction in the MetaNetX namespace

Reaction: adenylyl-molybdopterin + tungstate = H(+) + AMP + W-molybdopterin cofactor
Mass and charge balanced.

The same reaction in each source database:
- Rhea 35295: adenylyl-molybdopterin + tungstate = W-molybdopterin cofactor + AMP + H(+)
